# IL1R1,TRAF6,MYD88,P51617,IL1A Complex

Organism: Homo sapiens

## Subunits
Interleukin-1 receptor type 1 (IL1R1, UniProt P14778). Receptor for IL1A, IL1B and IL1RN. After binding to interleukin-1 associates with the coreceptor IL1RAP to form the high affinity interleukin-1 receptor complex which mediates interleukin-1-dependent activation of NF-kappa-B, MAPK and other pathways. Signaling involves the recruitment of adapter molecules such as TOLLIP, MYD88, and IRAK1 or IRAK2 via the respective TIR domains of the receptor/coreceptor subunits. Binds ligands with comparable affinity and binding of antagonist IL1RN prevents association with IL1RAP to form a signaling complex. Involved in IL1B-mediated costimulation of IFNG production from T-helper 1 (Th1) cells (PubMed:10653850).
TNF receptor-associated factor 6 (TRAF6, UniProt Q9Y4K3), EC 2.3.2.27. E3 ubiquitin ligase that, together with UBE2N and UBE2V1, mediates the synthesis of 'Lys-63'-linked-polyubiquitin chains conjugated to proteins, such as IKBKG, IRAK1, AKT1 and AKT2. Also mediates ubiquitination of free/unanchored polyubiquitin chain that leads to MAP3K7 activation. Leads to the activation of NF-kappa-B and JUN. May be essential for the formation of functional osteoclasts. Seems to also play a role in dendritic cells (DCs) maturation and/or activation. Represses c-Myb-mediated transactivation, in B-lymphocytes. Adapter protein that seems to play a role in signal transduction initiated via TNF receptor, IL-1 receptor and IL-17 receptor. Regulates osteoclast differentiation by mediating the activation of adapter protein complex 1 (AP-1) and NF-kappa-B, in response to RANK-L stimulation. Together with MAP3K8, mediates CD40 signals that activate ERK in B-cells and macrophages, and thus may play a role in the regulation of immunoglobulin production.
Myeloid differentiation primary response protein MyD88 (MYD88, UniProt Q99836). Adapter protein involved in the Toll-like receptor and IL-1 receptor signaling pathway in the innate immune response (PubMed:15361868, PubMed:18292575). Acts via IRAK1, IRAK2, IRF7 and TRAF6, leading to NF-kappa-B activation, cytokine secretion and the inflammatory response (PubMed:15361868, PubMed:24316379, PubMed:19506249). Increases IL-8 transcription (PubMed:9013863). Involved in IL-18-mediated signaling pathway. Activates IRF1 resulting in its rapid migration into the nucleus to mediate an efficient induction of IFN-beta, NOS2/INOS, and IL12A genes. MyD88-mediated signaling in intestinal epithelial cells is crucial for maintenance of gut homeostasis and controls the expression of the antimicrobial lectin REG3G in the small intestine (By similarity).
Interleukin-1 receptor-associated kinase 1 (IRAK1, UniProt P51617), EC 2.7.11.1. Serine/threonine-protein kinase that plays a critical role in initiating innate immune response against foreign pathogens. Involved in Toll-like receptor (TLR) and IL-1R signaling pathways. Is rapidly recruited by MYD88 to the receptor-signaling complex upon TLR activation. Association with MYD88 leads to IRAK1 phosphorylation by IRAK4 and subsequent autophosphorylation and kinase activation. Phosphorylates E3 ubiquitin ligases Pellino proteins (PELI1, PELI2 and PELI3) to promote pellino-mediated polyubiquitination of IRAK1. Then, the ubiquitin-binding domain of IKBKG/NEMO binds to polyubiquitinated IRAK1 bringing together the IRAK1-MAP3K7/TAK1-TRAF6 complex and the NEMO-IKKA-IKKB complex. In turn, MAP3K7/TAK1 activates IKKs (CHUK/IKKA and IKBKB/IKKB) leading to NF-kappa-B nuclear translocation and activation. Alternatively, phosphorylates TIRAP to promote its ubiquitination and subsequent degradation. Phosphorylates the interferon regulatory factor 7 (IRF7) to induce its activation and translocation to the nucleus, resulting in transcriptional activation of type I IFN genes, which drive the cell in an antiviral state. When sumoylated, translocates to the nucleus and phosphorylates STAT3.
Interleukin-1 alpha (IL1A, UniProt P01583). Produced by activated macrophages, IL-1 stimulates thymocyte proliferation by inducing IL-2 release, B-cell maturation and proliferation, and fibroblast growth factor activity. IL-1 proteins are involved in the inflammatory response, being identified as endogenous pyrogens, and are reported to stimulate the release of prostaglandin and collagenase from synovial cells.

## Regulation
IL1R1,TRAF6,MYD88,P51617,IL1A Complex activates (+) CHUK,MAP3K14,MAP3K1 Complex
IL1R1,TRAF6,MYD88,P51617,IL1A Complex activates (+) TAB1,MAP3K7 Complex